Asciminib Drug Metabolism (SMP0130879, PW132547)

Organism: Homo sapiens
Category: Metabolic

Description
Asciminib is a drug that is not metabolized by the human body as determined by current research and biotransformer analysis. Asciminib passes through the liver and is then excreted from the body mainly through the kidney.

Proteins
Solute carrier organic anion transporter family member 1B1 (SLCO1B1, Q9Y6L6)

Compounds and other labels in the diagram
Liver

References
PMID 29126136, PMID 10358072, PMID 10601278, PMID 10644574